EC 3.2.2.11: beta-aspartyl-N-acetylglucosaminidase

Reaction catalysed:
- N(4)-(beta-N-acetyl-D-glucosaminyl)-L-asparagine + H2O = N-acetyl-D-glucosamine + L-asparagine
Class: Hydrolases (EC 3.-.-.-) > Glycosylases (EC 3.2.-.-) > Hydrolyzing N-glycosyl compounds (EC 3.2.2.-)
Rhea reactions: N(4)-(beta-N-acetyl-D-glucosaminyl)-L-asparagine + H2O = N-acetyl-D-glucosamine + L-asparagine (RHEA:12324)
